Proteins that act on one lipid class (a kind of Hexosyl ceramide), from SwissLipids.
SMILES: CC(C)CCCCCCCCC\C=C\[C@@H](O)[C@H](CO[C@@H]1O[C@H](CO)[C@@H](O)[C@H](O)[C@H]1O)NC([*])=O

Proteins acting on it or on its members in Caenorhabditis elegans: cgt-1 (Ceramide glucosyltransferase 1), cgt-2 (Ceramide glucosyltransferase 2), cgt-3 (Ceramide glucosyltransferase 3)

Name of this entry: Glucosyl ceramide (iso-d17:1(4E)).